Type: synthetic organic

Targets:
- GluN1 [GRIN1] (agonist, full agonist, non-selective; human)
- GluN2A [GRIN2A] (agonist, full agonist, non-selective; human; GluN2D > GluN2C > GluN2B > GluN2A)
- GluN2B [GRIN2B] (agonist, full agonist, non-selective; human; GluN2D > GluN2C > GluN2B > GluN2A)
- GluN2C [GRIN2C] (agonist, full agonist, non-selective; human; GluN2D > GluN2C > GluN2B > GluN2A)
- GluN2D [GRIN2D] (agonist, full agonist, non-selective; human; GluN2D > GluN2C > GluN2B > GluN2A)

Ligand: NMDA